Regulator: IGF1R
Type: protein
Organism: Homo sapiens
Identifier: P08069
Protein name: Insulin-like growth factor 1 receptor

Targets:
1. IGF1R up-regulates the activity of AKT (protein family) (indirect). PMID 11715022
2. IGF1R up-regulates the activity of AKT1 (indirect). PMID 11715022
3. IGF1R up-regulates CSK (indirect). PMID 10026153
4. IGF1R up-regulates SIRPA (indirect). PMID 11779860
5. IGF1R up-regulates calcium(2+) (small molecule) (indirect). PMID 15829723
6. IGF1R up-regulates PI3K (complex) by binding. PMID 18595745
7. IGF1R up-regulates PIK3R1 by binding. PMID 18595745
8. IGF1R up-regulates PIK3R3 by binding; regulator modified by phosphorylation:Tyr1346. PMID 9415396
9. IGF1R up-regulates the activity of SHC1 by binding. PMID 7541045
10. IGF1R up-regulates IGF1R by phosphorylation at Tyr973, Tyr1165. PMID 7493944
11. IGF1R up-regulates the activity of IGF1R by phosphorylation at Tyr1161, Tyr1166, Tyr980, Tyr1346. PMID 8940173, PMID 7493944
12. IGF1R up-regulates IRS1 by phosphorylation at Tyr941, Tyr896, Tyr465, Tyr632, Tyr1179, Tyr989, Tyr1229, Tyr612. PMID 17827393, PMID 15829723, PMID 21798082
13. IGF1R up-regulates IRS2 by phosphorylation. PMID 10471495
14. IGF1R up-regulates IRS4 by phosphorylation. PMID 9553137
15. IGF1R up-regulates the activity of PCNA by phosphorylation at Tyr250, Tyr60, Tyr133. PMID 28924044
16. IGF1R up-regulates PDPK1 by phosphorylation at Tyr373, Tyr376. PMID 20643654, PMID 20044479
17. IGF1R up-regulates PIK3C2A by phosphorylation. PMID 7692086
18. IGF1R down-regulates the activity of CRK by phosphorylation at Tyr221. PMID 9480911
19. IGF1R increases the expression of FBN1 by transcriptional regulation (indirect). PMID 17200203